Farnesyl diphosphate biosynthesis in Neurospora crassa (strain ATCC 24698 / 74-OR23-1A / CBS 708.71 / DSM 1257 / FGSC 987)

Class: Isoprenoid biosynthesis

Sub-pathway: farnesyl diphosphate from geranyl diphosphate and isopentenyl diphosphate
Step 1 of 1: Geranylgeranyl pyrophosphate synthase, gene al-3, UniProt P24322, EC 2.5.1.-, 2.5.1.1, 2.5.1.29, 2.5.1.10
  isopentenyl diphosphate + dimethylallyl diphosphate = (2E)-geranyl diphosphate + diphosphate [RHEA:22408]
  isopentenyl diphosphate + (2E)-geranyl diphosphate = (2E,6E)-farnesyl diphosphate + diphosphate [RHEA:19361]
  isopentenyl diphosphate + (2E,6E)-farnesyl diphosphate = (2E,6E,10E)-geranylgeranyl diphosphate + diphosphate [RHEA:17653]
  Cofactors: Mg(2+)
  Location: Cytoplasm
Step 1 of 1: Farnesyl pyrophosphate synthase, gene fpp, UniProt Q92250, EC 2.5.1.10, 2.5.1.1
  isopentenyl diphosphate + dimethylallyl diphosphate = (2E)-geranyl diphosphate + diphosphate [RHEA:22408]
  isopentenyl diphosphate + (2E)-geranyl diphosphate = (2E,6E)-farnesyl diphosphate + diphosphate [RHEA:19361]
  Cofactors: Mg(2+)
  Location: Cytoplasm
  Function: Catalyzes the sequential condensation of isopentenyl pyrophosphate with the allylic pyrophosphates, dimethylallyl pyrophosphate, and then with the resultant geranylpyrophosphate to the ultimate product farnesyl pyrophosphate.
